A KEGG organism pathway
Organism: Homo sapiens (human) (Eukaryotes > Animals > Mammals > Primates)

Interactions and regulation
* Calcium cation activates CALML6 group (CALML6, CALML5, CALM1, CALM2, CALM3, CALML3, CALML4).
* CALML6 group activates MYLK4 group (MYLK4, MYLK, MYLK2, MYLK3).
* MYLK4 group activates MYL9/MYL6B/MYL6 by phosphorylation.
* AGT activates AGTR1.
* AGTR1 activates GNA11/GNAQ and GNA13/GNA12.
* GNA11/GNAQ activates PLA2G4B group (PLA2G4B, PLA2G4E, PLA2G4F, PLA2G2D, PLA2G4D, PLA2G2E, PLA2G2C, PLA2G3, PLA2G1B, PLA2G2A, PLA2G4A, PLA2G5, PLA2G2F, PLA2G12A, PLA2G6, PLA2G10, PLA2G12B, PLA2G4C, JMJD7-PLA2G4B) and PLCB1 group (PLCB1, PLCB2, PLCB3, PLCB4).
* PLA2G4B group activates Arachidonate.
* PLCB1 group activates D-myo-Inositol 1,4,5-trisphosphate and Diacylglycerol.
* D-myo-Inositol 1,4,5-trisphosphate activates ITPR1/ITPR2/ITPR3.
* Diacylglycerol activates PRKCA group (PRKCA, PRKCB, PRKCD, PRKCE, PRKCG, PRKCH, PRKCQ).
* PRKCA group activates ARAF/RAF1/BRAF.
* ARAF/RAF1/BRAF activates MAP2K1/MAP2K2 by phosphorylation.
* MAP2K1/MAP2K2 activates MAPK1/MAPK3 by phosphorylation.
* MAPK1/MAPK3 activates CALD1 by phosphorylation.
* GNA13/GNA12 activates AVPR1A/AVPR1B and ARHGEF12/ARHGEF1/ARHGEF11.
* AVPR1A/AVPR1B activates GNA11/GNAQ.
* ARHGEF12/ARHGEF1/ARHGEF11 activates RHOA.
* RHOA activates ROCK1/ROCK2.
* ROCK1/ROCK2 inhibits PPP1R12A group (PPP1R12A, PPP1R12B, PPP1R12C, PPP1CA, PPP1CB, PPP1CC).
* PPP1R12A group inhibits MYL9/MYL6B/MYL6 by dephosphorylation.
* L-Noradrenaline activates ADRA1D/ADRA1B/ADRA1A.
* ADRA1D/ADRA1B/ADRA1A activates GNA11/GNAQ and GNA13/GNA12.
* 20-HETE inhibits KCNMB2 group (KCNMB2, KCNU1, KCNMB3, KCNMB4, KCNMA1, KCNMB1).
* The complex of MYL9/MYL6B/MYL6 + MYH9 group (MYH9, MYH10, MYH11, MYH14) binds ACTA2/ACTG2.
* EDN1/EDN2/EDN3 activates EDNRA.
* EDNRA activates GNA11/GNAQ and GNA13/GNA12.
* AVP activates AVPR1A/AVPR1B.
* Adenosine activates ADORA2A/ADORA2B.
* ADORA2A/ADORA2B activates GNAS.
* GNAS activates ADCY1 group (ADCY1, ADCY2, ADCY3, ADCY5, ADCY6, ADCY7, ADCY8, ADCY9, ADCY4).
* ADCY1 group activates 3',5'-Cyclic AMP.
* 3',5'-Cyclic AMP activates PRKACA/PRKACB/PRKACG.
* PRKACA/PRKACB/PRKACG activates KCNMB2 group.
* PRKACA/PRKACB/PRKACG inhibits MYLK4 group and ITPR1/ITPR2/ITPR3.
* PPP1R14A inhibits PPP1R12A group.
* CALCA/CALCB activates CALCRL group (CALCRL, RAMP2, RAMP1, RAMP3).
* CALCRL group activates GNAS.
* ADM/ADM2 activates CALCRL group.
* Prostaglandin I2 activates PTGIR.
* PTGIR activates GNAS.
* 14,15-EET/11,12-EET/8,9-EET activates KCNMB2 group.
* The complex of MYH9 group + MYL9/MYL6B/MYL6 dissociates from ACTA2/ACTG2.
* NPPA activates NPR1.
* NPR1 activates 3',5'-Cyclic GMP.
* 3',5'-Cyclic GMP activates PRKG1.
* PRKG1 activates KCNMB2 group and PPP1R12A group.
* PRKG1 activates IRAG1 by phosphorylation.
* IRAG1 inhibits ITPR1/ITPR2/ITPR3.
* NPPB activates NPR1.
* NPPC activates NPR2.
* Nitric oxide activates GUCY1A2/GUCY1A1/GUCY1B1.
* GUCY1A2/GUCY1A1/GUCY1B1 activates 3',5'-Cyclic GMP.

Genes
* PLA2G4B (100137049): phospholipase A2 group IVB [K16342; EC 3.1.1.4]
* PLA2G10BP (100652777): group 10 secretory phospholipase A2 [K01047; EC 3.1.1.4]
* CALCRL (10203): calcitonin receptor like receptor [K04577]
* KCNMB2 (10242): potassium calcium-activated channel subfamily M regulatory beta subunit 2 [K04938]
* RAMP2 (10266): receptor activity modifying protein 2 [K08448]
* RAMP1 (10267): receptor activity modifying protein 1 [K08447]
* RAMP3 (10268): receptor activity modifying protein 3 [K08449]
* IRAG1 (10335): inositol 1,4,5-triphosphate receptor associated 1 [K12337]
* MYL9 (10398): myosin light chain 9 [K12755]
* GNA13 (10672): G protein subunit alpha 13 [K04639]
* ADCY1 (107): adenylate cyclase 1 [K08041; EC 4.6.1.1]
* ADCY2 (108): adenylate cyclase 2 [K08042; EC 4.6.1.1]
* ADCY3 (109): adenylate cyclase 3 [K08043; EC 4.6.1.1]
* ADCY5 (111): adenylate cyclase 5 [K08045; EC 4.6.1.1]
* ADCY6 (112): adenylate cyclase 6 [K08046; EC 4.6.1.1]
* ADCY7 (113): adenylate cyclase 7 [K08047; EC 4.6.1.1]
* ADCY8 (114): adenylate cyclase 8 [K08048; EC 4.6.1.1]
* ADCY9 (115): adenylate cyclase 9 [K08049; EC 4.6.1.1]
* PLA2G4E (123745): phospholipase A2 group IVE [K16342; EC 3.1.1.4]
* ADM (133): adrenomedullin [K12333]
* ADORA2A (135): adenosine A2a receptor [K04266]
* ADORA2B (136): adenosine A2b receptor [K04267]
* MYL6B (140465): myosin light chain 6B [K12751]
* ADRA1D (146): adrenoceptor alpha 1D [K04137]
* ADRA1B (147): adrenoceptor alpha 1B [K04136]
* ADRA1A (148): adrenoceptor alpha 1A [K04135]
* KCNU1 (157855): potassium calcium-activated channel subfamily U member 1 [K05274]
* CALML6 (163688): calmodulin like 6 [K02183]
* AGT (183): angiotensinogen [K09821]
* AGTR1 (185): angiotensin II receptor type 1 [K04166]
* EDN1 (1906): endothelin 1 [K16366]
* EDN2 (1907): endothelin 2 [K16367]
* EDN3 (1908): endothelin 3 [K05227]
* EDNRA (1909): endothelin receptor type A [K04197]
* ADCY4 (196883): adenylate cyclase 4 [K08044; EC 4.6.1.1]
* PLCB1 (23236): phospholipase C beta 1 [K05858; EC 3.1.4.11]
* ARHGEF12 (23365): Rho guanine nucleotide exchange factor 12 [K07532]
* PLA2G4F (255189): phospholipase A2 group IVF [K16342; EC 3.1.1.4]
* PLA2G2D (26279): phospholipase A2 group IID [K01047; EC 3.1.1.4]
* KCNMB3 (27094): potassium calcium-activated channel subfamily M regulatory beta subunit 3 [K04939]
* KCNMB4 (27345): potassium calcium-activated channel subfamily M regulatory beta subunit 4 [K04941]
* GNA11 (2767): G protein subunit alpha 11 [K04635]
* GNA12 (2768): G protein subunit alpha 12 [K04346]
* GNAQ (2776): G protein subunit alpha q [K04634]
* GNAS (2778): GNAS complex locus [K04632]
* PLA2G4D (283748): phospholipase A2 group IVD [K16342; EC 3.1.1.4]
* GUCY1A2 (2977): guanylate cyclase 1 soluble subunit alpha 2 [K12318; EC 4.6.1.2]
* GUCY1A1 (2982): guanylate cyclase 1 soluble subunit alpha 1 [K12318; EC 4.6.1.2]
* GUCY1B1 (2983): guanylate cyclase 1 soluble subunit beta 1 [K12319; EC 4.6.1.2]
* PLA2G2E (30814): phospholipase A2 group IIE [K01047; EC 3.1.1.4]
* MYLK4 (340156): myosin light chain kinase family member 4 [K00907; EC 2.7.11.18]
* ARAF (369): A-Raf proto-oncogene, serine/threonine kinase [K08845; EC 2.7.11.1]
* ITPR1 (3708): inositol 1,4,5-trisphosphate receptor type 1 [K04958]
* ITPR2 (3709): inositol 1,4,5-trisphosphate receptor type 2 [K04959]
* ITPR3 (3710): inositol 1,4,5-trisphosphate receptor type 3 [K04960]
* KCNMA1 (3778): potassium calcium-activated channel subfamily M alpha 1 [K04936]
* KCNMB1 (3779): potassium calcium-activated channel subfamily M regulatory beta subunit 1 [K04937]
* RHOA (387): ras homolog family member A [K04513]
* PLA2G2C (391013): phospholipase A2 group IIC [K01047; EC 3.1.1.4]
* MYH9 (4627): myosin heavy chain 9 [K10352]
* MYH10 (4628): myosin heavy chain 10 [K10352]
* MYH11 (4629): myosin heavy chain 11 [K10352]
* MYL6 (4637): myosin light chain 6 [K12751]
* MYLK (4638): myosin light chain kinase [K00907; EC 2.7.11.18]
* PPP1R12A (4659): protein phosphatase 1 regulatory subunit 12A [K06270]
* PPP1R12B (4660): protein phosphatase 1 regulatory subunit 12B [K12329]
* NPPA (4878): natriuretic peptide A [K12334]
* NPPB (4879): natriuretic peptide B [K12335]
* NPPC (4880): natriuretic peptide C [K12336]
* NPR1 (4881): natriuretic peptide receptor 1 [K12323; EC 4.6.1.2]
* NPR2 (4882): natriuretic peptide receptor 2 [K12324; EC 4.6.1.2]
* PLA2G3 (50487): phospholipase A2 group III [K01047; EC 3.1.1.4]
* CALML5 (51806): calmodulin like 5 [K02183]
* PLA2G1B (5319): phospholipase A2 group IB [K01047; EC 3.1.1.4]
* PLA2G2A (5320): phospholipase A2 group IIA [K01047; EC 3.1.1.4]
* PLA2G4A (5321): phospholipase A2 group IVA [K16342; EC 3.1.1.4]
* PLA2G5 (5322): phospholipase A2 group V [K01047; EC 3.1.1.4]
* PLCB2 (5330): phospholipase C beta 2 [K05858; EC 3.1.4.11]
* PLCB3 (5331): phospholipase C beta 3 [K05858; EC 3.1.4.11]
* PLCB4 (5332): phospholipase C beta 4 [K05858; EC 3.1.4.11]
* PPP1R12C (54776): protein phosphatase 1 regulatory subunit 12C [K17457]
* PPP1CA (5499): protein phosphatase 1 catalytic subunit alpha [K06269; EC 3.1.3.16]
* PPP1CB (5500): protein phosphatase 1 catalytic subunit beta [K06269; EC 3.1.3.16]
* PPP1CC (5501): protein phosphatase 1 catalytic subunit gamma [K06269; EC 3.1.3.16]
* AVP (551): arginine vasopressin [K05242]
* AVPR1A (552): arginine vasopressin receptor 1A [K04226]
* AVPR1B (553): arginine vasopressin receptor 1B [K04227]
* PRKACA (5566): protein kinase cAMP-activated catalytic subunit alpha [K04345; EC 2.7.11.11]
* PRKACB (5567): protein kinase cAMP-activated catalytic subunit beta [K04345; EC 2.7.11.11]
* PRKACG (5568): protein kinase cAMP-activated catalytic subunit gamma [K04345; EC 2.7.11.11]
* PRKCA (5578): protein kinase C alpha [K02677; EC 2.7.11.13]
* PRKCB (5579): protein kinase C beta [K02677, K19662; EC 2.7.11.13, 2.7.11.13]
* PRKCD (5580): protein kinase C delta [K06068; EC 2.7.11.13]
* PRKCE (5581): protein kinase C epsilon [K06068, K18050; EC 2.7.11.13, 2.7.11.13]
* PRKCG (5582): protein kinase C gamma [K02677, K19663; EC 2.7.11.13, 2.7.11.13]
* PRKCH (5583): protein kinase C eta [K06068, K18051; EC 2.7.11.13, 2.7.11.13]
* PRKCQ (5588): protein kinase C theta [K06068, K18052; EC 2.7.11.13, 2.7.11.13]
* PRKG1 (5592): protein kinase cGMP-dependent 1 [K07376; EC 2.7.11.12]
* MAPK1 (5594): mitogen-activated protein kinase 1 [K04371; EC 2.7.11.24]
* MAPK3 (5595): mitogen-activated protein kinase 3 [K04371; EC 2.7.11.24]
* MAP2K1 (5604): mitogen-activated protein kinase kinase 1 [K04368; EC 2.7.12.2]
* MAP2K2 (5605): mitogen-activated protein kinase kinase 2 [K04369; EC 2.7.12.2]
* PTGIR (5739): prostaglandin I2 receptor [K04263]
* RAF1 (5894): Raf-1 proto-oncogene, serine/threonine kinase [K04366; EC 2.7.11.1]
* ACTA2 (59): actin alpha 2, smooth muscle [K12313]
* ROCK1 (6093): Rho associated coiled-coil containing protein kinase 1 [K04514; EC 2.7.11.39]
* PLA2G2F (64600): phospholipase A2 group IIF [K01047; EC 3.1.1.4]
* BRAF (673): B-Raf proto-oncogene, serine/threonine kinase [K04365; EC 2.7.11.1]
* ACTG2 (72): actin gamma 2, smooth muscle [K12315]
* CACNA1C (775): calcium voltage-gated channel subunit alpha1 C [K04850]
* CACNA1D (776): calcium voltage-gated channel subunit alpha1 D [K04851]
* CACNA1F (778): calcium voltage-gated channel subunit alpha1 F [K04853]
* CACNA1S (779): calcium voltage-gated channel subunit alpha1 S [K04857]
* CALCA (796): calcitonin related polypeptide alpha [K12332]
* CALCB (797): calcitonin related polypeptide beta [K12332]
* MYH14 (79784): myosin heavy chain 14 [K10352]
* ADM2 (79924): adrenomedullin 2 [K25343]
* CALD1 (800): caldesmon 1 [K12327]
* CALM1 (801): calmodulin 1 [K02183]
* CALM2 (805): calmodulin 2 [K02183]
* CALM3 (808): calmodulin 3 [K02183]
* CALML3 (810): calmodulin like 3 [K02183]
* PLA2G12A (81579): phospholipase A2 group XIIA [K01047; EC 3.1.1.4]
* PLA2G6 (8398): phospholipase A2 group VI [K16343; EC 3.1.1.4]
* PLA2G10 (8399): phospholipase A2 group X [K01047; EC 3.1.1.4]
* PLA2G12B (84647): phospholipase A2 group XIIB [K01047; EC 3.1.1.4]
* MYLK2 (85366): myosin light chain kinase 2 [K00907; EC 2.7.11.18]
* PLA2G4C (8605): phospholipase A2 group IVC [K16342; EC 3.1.1.4]
* JMJD7-PLA2G4B (8681): JMJD7-PLA2G4B readthrough [K16342; EC 3.1.1.4]
* ARHGEF1 (9138): Rho guanine nucleotide exchange factor 1 [K12330]
* MYLK3 (91807): myosin light chain kinase 3 [K00907; EC 2.7.11.18]
* CALML4 (91860): calmodulin like 4 [K02183]
* PPP1R14A (94274): protein phosphatase 1 regulatory inhibitor subunit 14A [K12328]
* ROCK2 (9475): Rho associated coiled-coil containing protein kinase 2 [K04514, K17388; EC 2.7.11.39, 2.7.11.39]
* ARHGEF11 (9826): Rho guanine nucleotide exchange factor 11 [K12331]

Compounds on the reference map, across all species
Calcium cation; Diacylglycerol; Adenosine; Arachidonate; Potassium cation; Nitric oxide; L-Noradrenaline; 3',5'-Cyclic AMP; 3',5'-Cyclic GMP; D-myo-Inositol 1,4,5-trisphosphate; Prostaglandin I2; 20-HETE; 5,6-EET; 8,9-EET; 11,12-EET; 14,15-EET

Name of this pathway: Vascular smooth muscle contraction - Homo sapiens (human)
KEGG pathway hsa04270
Class: Organismal Systems > Circulatory system

The vascular smooth muscle cell (VSMC) is a highly specialized cell whose principal function is contraction. On contraction, VSMCs shorten, thereby decreasing the diameter of a blood vessel to regulate the blood flow and pressure. The principal mechanisms that regulate the contractile state of VSMCs are changes in cytosolic Ca2+ concentration ([Ca2+]c). In response to vasoconstrictor stimuli, Ca2+ is mobilized from intracellular stores and/or the extracellular space to increase [Ca2+]c in VSMCs. The increase in [Ca2+]c, in turn, activates the Ca2+-CaM-MLCK pathway and stimulates MLC20 phosphorylation, leading to myosin-actin interactions and, hence, the development of contractile force. The sensitivity of contractile myofilaments or MLC20 phosphorylation to Ca2+ can be secondarily modulated by other signaling pathways. During receptor stimulation, the contractile force is greatly enhanced by the inhibition of myosin phosphatase. Rho/Rho kinase, PKC, and arachidonic acid have been proposed to play a pivotal role in this enhancement. The signaling events that mediate relaxation include the removal of a contractile agonist (passive relaxation) and activation of cyclic nucleotide-dependent signaling pathways in the continued presence of a contractile agonist (active relaxation). Active relaxation occurs through the inhibition of both Ca2+ mobilization and myofilament Ca2+ sensitivity in VSMCs.

Drugs
* Adenosine (JAN/USP); Noradrenaline (JP18); Epinephrine (USP/INN); Vasopressin (JP18/USP); Epoprostenol (USAN/INN); Ephedrine (USP); Angiotensin II (INN); Aminophylline (USP/INN); Carvedilol (JP18/USP/INN); Felodipine (JP18/USP/INN); Isradipine (USP/INN); Losartan potassium (JP18/USP); Lypressin (USAN/INN); Theophylline (JP18); Valsartan (JP18/USP/INN); Nifedipine (JP18/USP/INN); Nimodipine (USP/INN); Pseudoephedrine hydrochloride (USP); Phenoxybenzamine hydrochloride (USP); Phentolamine mesylate (USP); Phenylephrine hydrochloride (JP18/USP); Amyl nitrite (JP18/USP); Candesartan (USAN/INN); Irbesartan (JP18/USP/INN); Caffeine (USP); Labetalol hydrochloride (JP18/USP); Guanadrel sulfate (USAN); Doxazosin mesylate (USP); Prazosin hydrochloride (JP18/USP); Terazosin hydrochloride (USP); Amlodipine besylate (USP); Diltiazem hydrochloride (JP18/USP); Nicardipine hydrochloride (JP18/USAN); Nisoldipine (JAN/USAN/INN); Verapamil hydrochloride (JP18/USP); Candesartan cilexetil (JP18/USP); Telmisartan (JP18/USP/INN); Nitrendipine (JP18/USAN/INN); Bepridil hydrochloride (USAN); Amiodarone hydrochloride (JP18/USP); Ergotamine tartrate (JP18/USP); Methylergonovine maleate (USP); Dyphylline (USP); Tetrahydrozoline nitrate (JAN); Xylometazoline hydrochloride (USP); Epinephrine hydrochloride (JAN); Tolazoline hydrochloride (JAN/USP); Dipivefrin hydrochloride (USP); Metaraminol bitartrate (JAN/USP); Methoxamine hydrochloride (JAN); Naphazoline nitrate (JP18); Oxymetazoline hydrochloride (JAN/USP); Tetrahydrozoline hydrochloride (JAN/USP); Tamsulosin hydrochloride (JP18/USP); Barnidipine hydrochloride (JAN); Azelnidipine (JP18/INN); Lemildipine (JAN/INN); Ergonovine maleate (USP); Monatepil maleate (JAN/USAN); Cilnidipine (JP18/INN); Pimilprost (JAN/INN); Olmesartan medoxomil (JP18/USP); Phenylpropanolamine hydrochloride (JAN/USP); Bosentan (USAN); Nicergoline (JP18/USAN/INN); Midodrine hydrochloride (JAN/USP); Urapidil (JP18/INN); Epoprostenol sodium (JAN/USAN); Tramazoline hydrochloride (JAN/USAN); Bevantolol hydrochloride (JAN/USAN); Ibudilast (JP18/INN); Ephedrine hydrochloride (JP18/USP); Bunitrolol hydrochloride (JAN); Ifenprodil tartrate (JP18); Caffeine hydrate (JP18); Amosulalol hydrochloride (JP18); Beraprost sodium (JP18/USAN); Manidipine hydrochloride (JP18); Aranidipine (JAN/INN); Moxisylyte hydrochloride (JAN); Etilefrine hydrochloride (JP18); Efonidipine hydrochloride ethanolate (JAN); Naftopidil (JP18/INN); Nipradilol (JAN/INN); Alfuzosin hydrochloride (JAN/USAN); Colforsin daropate hydrochloride (JAN); Theophylline sodium acetate (JAN); Proxyphylline (JAN/INN); Nicorandil (JP18/USAN/INN); Arotinolol hydrochloride (JP18); Fasudil hydrochloride (JAN); Lercanidipine hydrochloride (JAN/USAN); Bunazosin hydrochloride (JP18); Nilvadipine (JP18/USAN/INN); Pratosartan (JAN/INN); Vatanidipine hydrochloride (JAN); L-Methylephedrine hydrochloride (JAN); Silodosin (JP18/INN); Gallopamil hydrochloride (JAN); Angiotensin II (USAN); Benidipine hydrochloride (JP18); Clinprost (JAN/INN); Eprosartan mesylate (USAN); dl-Methylephedrine hydrochloride (JP18); Epinephrine bitartrate (USP); Ergoloid mesylates (USP); Dipivefrin (USAN); Verapamil (USAN/INN); Dronedarone (INN); Beraprost (USAN); Iloprost (USAN/INN); Adrenalone (USAN/INN); Amiodarone (USAN/INN); Amlodipine maleate (USAN); Anaritide acetate (USAN); Angiotensin amide (USAN); Argipressin tannate (USAN); Atrasentan hydrochloride (USAN); Belfosdil (USAN/INN); Fasudil hydrochloride hydrate (JAN); Binodenoson (USAN/INN); Apadenoson (USAN); Carperitide (USAN/INN); Carvedilol phosphate (USAN); Clentiazem maleate (JAN/USAN); Colforsin (USAN/INN); Dapiprazole hydrochloride (USAN); Darodipine (USAN/INN); Diltiazem malate (USAN); Domazoline fumarate (USAN); Dronedarone hydrochloride (USP); Edonentan (USAN); Enprofylline (USAN/INN); Ephedrine sulfate (USP); Eprosartan (USAN/INN); Erythrityl tetranitrate (USAN); Saralasin acetate (USAN); Fandosentan potassium (USAN); Felypressin (USAN/INN); Fiduxosin hydrochloride (USAN); Flindokalner (USAN/INN); Flordipine (USAN/INN); Forasartan (USAN/INN); Indoramin (USAN/INN); Indoramin hydrochloride (USAN); Lacidipine (USAN/INN); Mibefradil dihydrochloride (USAN); Nesiritide (USAN/INN); Nesiritide citrate (USAN); Norepinephrine bitartrate (USP); Octodrine (USAN/INN); Olmesartan (USAN/INN); Pelanserin hydrochloride (USAN); Aminophylline hydrate (JP18); Perhexiline maleate (USAN); Phenylpropanolamine polistirex (USAN); Propylhexedrine (USP/INN); Pseudoephedrine polistirex (USAN); Pseudoephedrine sulfate (USP); Regadenoson (USAN); Saprisartan potassium (USAN); Tasosartan (USAN/INN); Theophylline (USP); Theophylline sodium glycinate (USP); Tiapamil hydrochloride (USAN); Treprostinil (JAN/USAN/INN); Trimazosin hydrochloride (USAN); Zolertine hydrochloride (USAN); Dabuzalgron hydrochloride (USAN); Terlipressin (USAN/INN); Ambrisentan (JAN/INN); Isometheptene mucate (USP); Alfuzosin (INN); Sitaxentan (USAN/INN); Fendiline (INN); Ornipressin (INN); Amlodipine (USP/INN); Amosulalol (INN); Arotinolol (INN); Barnidipine (INN); Benidipine (INN); Bepridil (INN); Bosentan (INN); Bunazosin (INN); Adrenalone hydrochloride; Cinaciguat (JAN/INN); Caffeine citrate (USP); Clazosentan sodium (JAN/USAN); Dapiprazole (INN); Dihydroergocristine mesilate (BAN); Dihydroergocristine (BAN); Diltiazem (INN); Doxazosin (INN); Efonidipine (INN); Ergometrine (INN); Ergotamine (INN); Etilefrine (INN); Fasudil (INN); Fendiline hydrochloride; Gallopamil (INN); Ifenprodil (INN); Iloprost tromethamine; Azilsartan medoxomil (USAN); Labetalol (INN); Lercanidipine (INN); Losartan (INN); Manidipine (INN); Metaraminol (INN); Methoxamine (BAN); Methylephedrine (BAN); Methylergometrine (INN); Trimazosin (INN); Mibefradil (INN); Midodrine (INN); Moxisylyte (INN); Naphazoline (INN); Nicardipine (INN); Nicergoline tartrate; Norepinephrine hydrochoride; Oxymetazoline (INN); Perhexiline (INN); Phenoxybenzamine (INN); Phentolamine (INN); Phenylephrine (INN); Phenylephrine tartrate; Phenylpropanolamine (INN); Prazosin (INN); Propylhexedrine hydrochloride; Pseudoephedrine (INN); Sitaxentan sodium (USAN); Tamsulosin (INN); Terazosin (INN); Terlipressin acetate (JAN); Tetryzoline (INN); Tolazoline (INN); Tramazoline (INN); Treprostinil monosodium salt; Urapidil hydrochloride; Xylometazoline (INN); Azilsartan (JAN/USAN/INN); Azilsartan kamedoxomil (USAN); Clevidipine (USAN/INN); Levamlodipine malate (USAN); Phenylephrine bitartrate (USP); Sonedenoson (USAN); Telcagepant (USAN); Telcagepant potassium (USAN); Riociguat (JAN/USAN/INN); Kirenidipine hydrochloride (JAN); Norepinephrine hydrochloride (JAN); Vasopressin tannate (JAN); Levosemotiadil fumarate (JAN); dl-Methylephedrine saccharinate (JAN); Selexipag (JAN/USAN/INN); Cenderitide (USAN); Macitentan (JAN/USAN); Treprostinil diolamine (USAN); Ripasudil hydrochloride hydrate (JAN/USAN); Fimasartan (INN); Esuberaprost (USAN/INN); Ubrogepant (USAN/INN); Esuberaprost sodium (USAN); Ralinepag (USAN/INN); Verosudil (USAN/INN); Verosudil hydrochloride (USAN); Erenumab (USAN/INN); Etripamil (USAN/INN); Netarsudil (USAN/INN); Netarsudil mesylate (USAN); Vericiguat (JAN/USAN/INN); Tamolarizine hydrochloride (JAN); Angiotensin II acetate (USAN); Vosoritide (USAN/INN); Praliciguat (USAN/INN); Eptinezumab (USAN); Atogepant (USAN); Aprocitentan (USAN/INN); Esuberaprost potassium (USAN); Olinciguat (USAN/INN); Terazosin hydrochloride anhydrous; Aminophylline dihydrate; Clazosentan (USAN/INN); Levamlodipine maleate (USAN); Sparsentan (JAN/USAN/INN); Amlodipine benzoate; Zavegepant (USAN); Zavegepant hydrochloride (USAN); Centhaquine (USAN); Centhaquine citrate (USAN); Treprostinil palmitil (USAN/INN); Etrumadenant (USAN/INN); Regadenoson (INN); Treprostinil phosphate (USAN); Zilebesiran sodium (JAN/USAN); Dibutepinephrine (USAN/INN); Dibutepinephrine hydrochloride (USAN); Ripasudil (USAN/INN); Atogepant hydrate (JAN); Avenciguat (USAN/INN)

Related pathways
* Arachidonic acid metabolism; Calcium signaling pathway

References
* Akata T. Cellular and molecular mechanisms regulating vascular tone. Part 2: regulatory mechanisms modulating Ca2+ mobilization and/or myofilament Ca2+ sensitivity in vascular smooth muscle cells. J Anesth 21:232-42 (2007) doi:10.1007/s00540-006-0488-4
* Ogut O and Brozovich FV. Regulation of force in vascular smooth muscle. J Mol Cell Cardiol 35:347-55 (2003) doi:10.1016/S0022-2828(03)00045-2
* Hilgers RH and Webb RC. Molecular aspects of arterial smooth muscle contraction: focus on Rho. Exp Biol Med (Maywood) 230:829-35 (2005) doi:10.1177/153537020523001107
* Schlossmann J et al. Signaling through NO and cGMP-dependent protein kinases. Ann Med 35:21-7 (2003) doi:10.1080/07853890310004093
* Mehta PK and Griendling KK. Angiotensin II cell signaling: physiological and pathological effects in the cardiovascular system. Am J Physiol Cell Physiol 292:C82-97 (2007) doi:10.1152/ajpcell.00287.2006
* Kim HR et al. Smooth muscle signalling pathways in health and disease. J Cell Mol Med 12:2165-80 (2008) doi:10.1111/j.1582-4934.2008.00552.x
* Fukata Y et al. Rho-Rho-kinase pathway in smooth muscle contraction and cytoskeletal reorganization of non-muscle cells. Trends Pharmacol Sci 22:32-9 (2001) doi:10.1016/S0165-6147(00)01596-0
* Dimopoulos GJ et al. Ca2+-dependent rapid Ca2+ sensitization of contraction in arterial smooth muscle. Circ Res 100:121-9 (2007) doi:10.1161/01.RES.0000253902.90489.df
* Hynynen MM and Khalil RA. The vascular endothelin system in hypertension--recent patents and discoveries. Recent Pat Cardiovasc Drug Discov 1:95-108 (2006) doi:10.2174/157489006775244263
* Brain SD and Grant AD. Vascular actions of calcitonin gene-related peptide and adrenomedullin. Physiol Rev 84:903-34 (2004) doi:10.1152/physrev.00037.2003
* Roman RJ. P-450 metabolites of arachidonic acid in the control of cardiovascular function. Physiol Rev 82:131-85 (2002) doi:10.1152/physrev.00021.2001
* Surks HK. cGMP-dependent protein kinase I and smooth muscle relaxation: a tale of two isoforms. Circ Res 101:1078-80 (2007) doi:10.1161/CIRCRESAHA.107.165779
* Vanhoutte PM. Endothelium-dependent hyperpolarizations: the history. Pharmacol Res 49:503-8 (2004) doi:10.1016/j.phrs.2003.11.015
* Davis MJ and Hill MA. Signaling mechanisms underlying the vascular myogenic response. Physiol Rev 79:387-423 (1999) doi:10.1152/physrev.1999.79.2.387
* Fleming I. Cytochrome p450 and vascular homeostasis. Circ Res 89:753-62 (2001) doi:10.1161/hh2101.099268
* Carvajal JA et al. Molecular mechanism of cGMP-mediated smooth muscle relaxation.
* Ko EA et al. Physiological roles of K+ channels in vascular smooth muscle cells. J Smooth Muscle Res 44:65-81 (2008) doi:10.1540/jsmr.44.65
* Woodard GE and Rosado JA. Natriuretic peptides in vascular physiology and pathology. Int Rev Cell Mol Biol 268:59-93 (2008) doi:10.1016/S1937-6448(08)00803-4
* Berry C et al. Angiotensin receptors: signaling, vascular pathophysiology, and interactions with ceramide. Am J Physiol Heart Circ Physiol 281:H2337-65 (2001) doi:10.1152/ajpheart.2001.281.6.H2337
* Hirano K et al. Regulation of myosin phosphorylation and myofilament Ca2+ sensitivity in vascular smooth muscle. J Smooth Muscle Res 40:219-36 (2004) doi:10.1540/jsmr.40.219
* Freeman EJ et al. ANG II-induced translocation of cytosolic PLA2 to the nucleus in vascular smooth muscle cells. Am J Physiol 274:C282-8 (1998) PMID:9458738
* Murphy TV et al. Cellular signalling in arteriolar myogenic constriction: involvement of tyrosine phosphorylation pathways. Clin Exp Pharmacol Physiol 29:612-9 (2002) doi:10.1046/j.1440-1681.2002.03698.x
